ccm2l (ZFIN:ZDB-GENE-090313-248)
GO-CAM causal activity model. Organism: Danio rerio.

Annotated activities:
- ccm2l acts causally upstream of or within anterior/posterior axis specification [genetic interaction: PMID 26540726]
- ccm2l acts causally upstream of or within heart development [genetic interaction: PMID 26540726]
- ccm2l acts causally upstream of or within heart morphogenesis [genetic interaction: PMID 23328253]
- ccm2l acts causally upstream of or within heart contraction [genetic interaction: PMID 26540726]